# Cleomiscosin A
KEGG compound C09922

Properties:
- Formula: C20H18O8
- Exact mass: 386.1002
- Mol weight: 386.35

Cross-references:
- CAS: 76948-72-6
- PubChem: 12108
- ChEBI: 3740
- KNApSAcK: C00002984
- J-GLOBAL: J473.242A
